MNXR150660: 9beta-pimara-7,15-diene,[reduced NADPH---hemoprotein reductase]:oxygen 19-oxidoreductase

Reaction: 9beta-pimara-7,15-diene (MNXM1807) + [Reduced NADPH---hemoprotein reductase] (MNXM728239) + O2 (MNXM735438) = 9beta-pimara-7,15-dien-19-ol (MNXM2961) + [Oxidized NADPH---hemoprotein reductase] (MNXM729103) + H2O (WATER)
Not balanced or not checked.
Compounds:
- 9beta-pimara-7,15-diene (MNXM1807; chebi:50067), C20H32, charge 0, SMILES C=C[C@]1(C)CC[C@@H]2C(=CC[C@H]3C(C)(C)CCC[C@]23C)C1
- [Reduced NADPH---hemoprotein reductase] (MNXM728239; keggC:C03024)
- O2 (MNXM735438; chebi:15379), O2, charge 0, SMILES O=O
- 9beta-pimara-7,15-dien-19-ol (MNXM2961; chebi:63656), C20H32O, charge 0, SMILES C=C[C@]1(C)CC[C@@H]2C(=CC[C@H]3[C@@](C)(CO)CCC[C@]23C)C1
- [Oxidized NADPH---hemoprotein reductase] (MNXM729103; keggC:C03161)
- H2O (WATER; mnx:WATER), H2O, charge 0, SMILES [H]O[H]
EC numbers: 1.14.14.111 (9beta-pimara-7,15-diene oxidase)

The same reaction in each source database:
- KEGG R09862 (9beta-pimara-7,15-diene,[reduced NADPH---hemoprotein reductase]:oxygen 19-oxidoreductase): 9beta-Pimara-7,15-diene + Oxygen + [Reduced NADPH---hemoprotein reductase] <=> 9beta-Pimara-7,15-dien-19-ol + [Oxidized NADPH---hemoprotein reductase] + H2O
